MNXR148919: R04701

Reaction: dihydrosanguinarine (MNXM1821) + 2 H2O (WATER) = 6-hydroxyprotopine (MNXM2955)
Mass and charge balanced.

The same reaction in each source database:
- KEGG R04701: 6-Hydroxyprotopine <=> Dihydrosanguinarine + 2 H2O
- MetaCyc RXN-8181: 6-hydroxyprotopine => dihydrosanguinarine + 2 H2O
- ModelSEED rxn03216 (R04701): 6-Hydroxyprotopine = 2 H2O + Dihydrosanguinarine
